A KEGG ortholog group

## Diseases
* Congenital disorders of glycosylation type II (H00119)

## Functional classification
* KEGG Orthology (KO) > Brite Hierarchies > Protein families: signaling and cellular processes > Transporters
* Transporters > Other transporters > Primary active transporters

Name of this ortholog: calcium signal-modulating cyclophilin ligand
KEGG ortholog K22385
Symbol: CAMLG

## Genes in model organisms
* Homo sapiens (human): CAMLG
* Mus musculus (house mouse): Caml
* Rattus norvegicus (rat): Camlg
* Danio rerio (zebrafish): camlg

## Cross-references
* TC: 3.A.19.1

## References
* Vilardi F et al. WRB and CAML are necessary and sufficient to mediate tail-anchored protein targeting to the ER membrane. PLoS One 9:e85033 (2014) doi:10.1371/journal.pone.0085033
